Relations of Homo sapiens EP300-AS1 in Comparative Toxicogenomics Database, through Pathway Commons

EP300-AS1 is affected by Lactic Acid [PMID 30851411]; avobenzone [PMID 31016361]; valproic acid [PMID 26272509, 28001369].